Pathway: selenocysteinyl-tRNA(Sec) biosynthesis
Organism: Histophilus somni (strain 129Pt) (Haemophilus somnus)

Class: Aminoacyl-tRNA biosynthesis

Sub-pathway: L-seryl-tRNA(Sec) from L-serine and tRNA(Sec)
Step 1 of 1: Serine--tRNA ligase, gene serS (HS_1075), UniProt Q0I471, EC 6.1.1.11
  tRNA(Ser) + L-serine + ATP = L-seryl-tRNA(Ser) + AMP + diphosphate + H(+) [RHEA:12292]
  tRNA(Sec) + L-serine + ATP = L-seryl-tRNA(Sec) + AMP + diphosphate + H(+) [RHEA:42580]
  Location: Cytoplasm
  Evidence for the pathway: by sequence model
